2,2-bis(bromomethyl)-1,3-propanediol
Rattus norvegicus, Comparative Toxicogenomics Database, MeSH C060080

Effects on cell and tissue processes:
- 2,2-bis(bromomethyl)-1,3-propanediol results in decreased glutathione biosynthetic process, in Hepatocytes, Cells, Cultured, Intracellular Space (PMID 23954263)
- [2,2-bis(bromomethyl)-1,3-propanediol results in decreased glutathione biosynthetic process] which results in decreased abundance of Glutathione, in Hepatocytes, Cells, Cultured, Intracellular Space (PMID 23954263)
